SEBOX (Homo sapiens): relations recorded in Comparative Toxicogenomics Database

SEBOX is affected by Resveratrol [PMID 23557933]; cisplatin [PMID 27392435].